# Transferred to 1.14.14.142
EC 1.14.13.103
Class: Oxidoreductases > Acting on paired donors, with incorporation or reduction of molecular oxygen > With NADH or NADPH as one donor, and incorporation of one atom of oxygen into the other donor

Reactions in KEGG:
  Sophoraflavanone B + [Reduced NADPH---hemoprotein reductase] + Oxygen <=> Leachianone G + [Oxidized NADPH---hemoprotein reductase] + H2O (R08922)

Comment:
  Transferred entry: 8-dimethylallylnaringenin 2-hydroxylase. Now EC 1.14.14.142, 8-dimethylallylnaringenin 2-hydroxylase

History:
  EC 1.14.13.103 created 2007, deleted 2018
